lipoxin biosynthesis

Organisms with evidence: Homo sapiens
Source: MetaCyc
The source copy stores no step order; order and directions below are inferred from shared metabolites.

Identifier: PWY66-392
Pathway class: Specialized Pro-resolving Mediators Biosynthesis
Expected taxonomic range: Mammalia

Reactions in order:
1. arachidonate + oxygen => (15S)-HPETE (EC 1.13.11.33; ARACHIDONATE-15-LIPOXYGENASE-RXN)
   enzyme: 15S-HETE synthase [Homo sapiens], encoded by ALOX15 (P16050); located in plasma membrane (sensu Animalia)
2. (15S)-HPETE + 2 glutathione => (15S)-hydroxyarachidonate + H2O + glutathione disulfide (EC 1.11.1.12; RXN66-490)
   enzyme: phospholipid-hydroperoxide glutathione peroxidase GPX4, gene not recorded
3. (15S)-hydroxyarachidonate + oxygen => (5S,6E,8Z,11Z,13E,15S)-5-hydroperoxy-15-hydroxyicosa-6,8,11,13-tetraenoate (EC 1.13.11.34; RXN-20578)
   enzyme: (15S)-hydroxyarachidonate 5-lipoxygenase [Homo sapiens], encoded by ALOX5 (P09917)
4. (5S,6E,8Z,11Z,13E,15S)-5-hydroperoxy-15-hydroxyicosa-6,8,11,13-tetraenoate => (7E,9E,11Z,13E,15S)-(5S,6S)-5,6-epoxyicosa-15-hydroxy-7,9,11,13-tetraenoate + H2O (EC 1.13.11.34; RXN-20579)
   enzyme: (15S)-hydroxyarachidonate 5-lipoxygenase [Homo sapiens], encoded by ALOX5 (P09917)
5. (7E,9E,11Z,13E,15S)-(5S,6S)-5,6-epoxyicosa-15-hydroxy-7,9,11,13-tetraenoate + H2O => lipoxin B4 (RXN66-493)
   no enzyme is linked to this step in the database
6. (7E,9E,11Z,13E,15S)-(5S,6S)-5,6-epoxyicosa-15-hydroxy-7,9,11,13-tetraenoate + H2O => lipoxin A4 (RXN66-491)
   no enzyme is linked to this step in the database
   follows step 4
7. arachidonate + oxygen => (5S)-HPETE (EC 1.13.11.34; ARACHIDONATE-5-LIPOXYGENASE-RXN)
   enzyme: arachidonate 5-lipoxygenase [Homo sapiens], encoded by ALOX5 (P09917)
8. (5S)-HPETE => leukotriene A4 + H2O (EC 1.13.11.34; RXN-8647)
   enzyme: arachidonate 5-lipoxygenase [Homo sapiens], encoded by ALOX5 (P09917)
9. leukotriene A4 + oxygen + a reduced unknown electron carrier => (5S,7E,9E,11Z,13E,15S)-15-hydroperoxy-5-hydroxyicosa-7,9,11,13-tetraenoate + an oxidized unknown electron carrier (EC 1.13.11.31; RXN-20577)
   enzyme: leukotriene A4 15-lipoxygenase [Homo sapiens], encoded by ALOX12 (P18054)
10. (5S,7E,9E,11Z,13E,15S)-15-hydroperoxy-5-hydroxyicosa-7,9,11,13-tetraenoate => lipoxin A4 (RXN66-486; spontaneous)
11. (5S,7E,9E,11Z,13E,15S)-15-hydroperoxy-5-hydroxyicosa-7,9,11,13-tetraenoate => lipoxin B4 (RXN66-492; spontaneous)
   follows step 9

Genes (3): ALOX15, ALOX5, ALOX12
